EC 1.2.3.1: aldehyde oxidase (BRENDA) (part 10 of 10)
Reaction: an aldehyde + H2O + O2 = a carboxylate + H2O2

Protein in Desulfovibrio aminophilus: strain DSM 12254, aminolytic strain performing thiosulfate dismutation [Thapper 2006]
Substrates and products in Desulfovibrio aminophilus: acetaldehyde + H2O + O2 -> acetic acid + H2O2 [Thapper 2006]; benzaldehyde + H2O + O2 -> benzoic acid + H2O2 [Thapper 2006]; no substrate: xanthine, allopurinol, isoquinoline [Thapper 2006]; propionaldehyde + H2O + O2 -> propionic acid + H2O2 [Thapper 2006]
Metals and ions in Desulfovibrio aminophilus: Fe2+ (contains two 2Fe-2S clusters permonomer, EPR spectroscopy of 2Fe-2S clusters) [Thapper 2006]; Mo5+ (contains 0.7 Mo per monomer, EPR spectroscopy of Mo(V) centre) [Thapper 2006]
Specific activity in Desulfovibrio aminophilus: 0.3 µmol/min/mg (pH 7.6, specific activity increase with substrate concentration reaching a maximum around 0.035 mM benzaldehyde and decreases above) [Thapper 2006]
Subunits in Desulfovibrio aminophilus: dimer (2 * 100000, SDS-PAGE) [Thapper 2006]
Molecular weight in Desulfovibrio aminophilus: 100000 Da (2 * 100000, SDS-PAGE) [Thapper 2006]; 200000 Da (gel filtration) [Thapper 2006]

Protein in Lupinus albus: studied in [Fedorova 2005]
Natural substrates and products in Lupinus albus: catalyzes the last step of indole-3-acetic acid biosynthesis. Local synthesis of indole-3-acetic acid in the root nodule meristem and modulation of enzyme expression and activity may be involved in regulation of nodule development [Fedorova 2005]; the enzyme catalyzes the last step of indole-3-acetic acid biosynthesis in plants, in the root nodules. Local synthesis of indole-3-acetic acid in the root nodule meristem and modulation of aldehyde oxidase expression and activity are involved in regulation of nodule development [Fedorova 2005]
Substrates and products in Lupinus albus: heptaldehyde + H2O + O2 -> heptanoic acid + H2O2 [Fedorova 2005]; indole-3-aldehyde + H2O + O2 -> indole-3-carboxylic acid + H2O2 [Fedorova 2005]
Source tissue in Lupinus albus: primordium [Fedorova 2005]; root nodule (enzymic activity in young nodules, preferential expression of enzyme in in lateral meristemaitc zone. Strong expression of isoforms I and II, low expression of isoform III) [Fedorova 2005]; root nodule (preferentially expressed in lateral meristematic zone) [Fedorova 2005]
Subunits in Lupinus albus: x * 140000, isoform I, x * 145000, isoform II, SDS-PAGE [Fedorova 2005]
Molecular weight in Lupinus albus: 140000 Da (x * 140000, isoform I, x * 145000, isoform II, SDS-PAGE) [Fedorova 2005]; 145000 Da (x * 140000, isoform I, x * 145000, isoform II, SDS-PAGE) [Fedorova 2005]

Protein in Medicago truncatula: studied in [Fedorova 2005]
Natural substrates and products in Medicago truncatula: catalyzes the last step of indole-3-acetic acid biosynthesis. Local synthesis of indole-3-acetic acid in the root nodule meristem and modulation of enzyme expression and activity may be involved in regulation of nodule development [Fedorova 2005]; the enzyme catalyzes the last step of indole-3-acetic acid biosynthesis in plants, in the root nodules. Local synthesis of indole-3-acetic acid in the root nodule meristem and modulation of aldehyde oxidase expression and activity are involved in regulation of nodule development [Fedorova 2005]
Substrates and products in Medicago truncatula: indole-3-aldehyde + H2O + O2 -> indole-3-carboxylic acid + H2O2 [Fedorova 2005]; no substrate: heptaldehyde [Fedorova 2005]
Source tissue in Medicago truncatula: primordium [Fedorova 2005]; root nodule (enzymic activity in mature nodules, preferential expression of enzyme in meristematic and invasion zones. Strong expression of isoform I, low expression of isoforms II and III) [Fedorova 2005]; root nodule (preferetially expressed in invasion zone) [Fedorova 2005]
Subunits in Medicago truncatula: x * 140000, isoform II, x * 145000, isoform III, SDS-PAGE. Isoform I shows faster mobility in SDS-PAGE [Fedorova 2005]
Molecular weight in Medicago truncatula: 140000 Da (x * 140000, isoform II, x * 145000, isoform III, SDS-PAGE. Isoform I shows faster mobility in SDS-PAGE) [Fedorova 2005]; 145000 Da (x * 140000, isoform II, x * 145000, isoform III, SDS-PAGE. Isoform I shows faster mobility in SDS-PAGE) [Fedorova 2005]

Protein in Pseudomonas sp. AIU 362: studied in [Sasaki 2008, Li 2014]
Substrates and products in Pseudomonas sp. AIU 362: acetaldehyde + H2O + O2 -> acetic acid + H2O2 [Sasaki 2008]; benzaldehyde + H2O + O2 -> benzoate + H2O2 [Sasaki 2008]; hexylaldehyde + H2O + O2 -> hexanoate + H2O2 [Sasaki 2008]; propionaldehyde + H2O + O2 -> propionic acid + H2O2 [Sasaki 2008]; valeraldehyde + H2O + O2 -> valeric acid + H2O2 [Sasaki 2008]; 3-hydroxypropionaldehyde + H2O + O2 -> 3-hydroxypropionate + H2O2 [Li 2014]; acetaldehyde + H2O + O2 -> acetate + H2O2 [Li 2014]; butylaldehyde + H2O + O2 -> butanoate + H2O2 [Li 2014]; glyoxal + H2O + O2 -> glyoxylate + H2O2 [Li 2014]; propionaldehyde + H2O + O2 -> propionate + H2O2 [Li 2014]

Protein in Culex quinquefasciatus: AO1 (Q9NCL9) (house mosquito, organophosphorus insecticide-resistant strain PelRR, aldehyde oxidase may play a role in insecticide resistance) [Coleman 2002]
Substrates and products in Culex quinquefasciatus: acetaldehyde + H2O + O2 -> acetate + H2O2 [Coleman 2002]; benzaldehyde + H2O + O2 -> benzoate + H2O2 [Coleman 2002]
Metals and ions in Culex quinquefasciatus: cDNA encodes a protein with 2 predicted iron-sulfur centres, there is a highly conserved molybdopterin cofactor binding site between residues 706-752 [Coleman 2002]
Inhibitors (-) in Culex quinquefasciatus: methadone (0.1 mM, 68% inhibition) [Coleman 2002]
Subunits in Culex quinquefasciatus: dimer (2 * 150000, deduced from nucleotide sequence) [Coleman 2002]
Molecular weight in Culex quinquefasciatus: 150000 Da (2 * 150000, deduced from nucleotide sequence) [Coleman 2002]; 302000 Da (native PAGE) [Coleman 2002]
Cloning in Culex quinquefasciatus: cloning of cDNA [Coleman 2002]

Protein in Mamestra brassicae: Q4VGM3 (fragment of sequence) [Merlin 2005]; Q4VGM3 (fragment) [Garattini 2008]
Natural substrates and products in Mamestra brassicae: enzyme may be involved in degradation of aldehyde odorant compounds such as pheromones or plants volatiles [Merlin 2005]
Cofactors in Mamestra brassicae: sequence lacks a NAD+ binding site [Merlin 2005]
Metals and ions in Mamestra brassicae: Fe2+ (N-terminal domain of enzyme contains a conserved domain corresponding to two 2Fe-2S centres) [Merlin 2005]
Source tissue in Mamestra brassicae: antenna (specific expression of enzyme in chemosensory organs, with strongest expression in antennae) [Merlin 2005]; olfactory organ (specific expression of enzyme in chemosensory organs, with strongest expression in antennae) [Merlin 2005]; antenna [Garattini 2008]
Application in Mamestra brassicae: aldehyde oxidase is involved in the chemo-reception of pheromonal stimuli in the antennae [Garattini 2008]

Protein in Aspergillus oryzae: studied in [Maeda 2010]
Substrates and products in Aspergillus oryzae: formate + O2 -> CO2 + H2O2 [Maeda 2010]
Cofactors in Aspergillus oryzae: FAD [Maeda 2010]
Subunits in Aspergillus oryzae: trimer (x-ray crystallography) [Maeda 2010]
Crystal structure in Aspergillus oryzae: hanging drop vapor diffusion method, using 0.1 M sodium acetate buffer pH 4.6 and 6% (w/v) PEG 4000, at 20°C [Maeda 2010]
Cloning in Aspergillus oryzae: expressed in Escherichia coli BL21(DE3) cells [Maeda 2010]
Purification in Aspergillus oryzae: Ni Sepharose 6 Fast Flow column chromatography, HiTrap QHP column chromatography, and HisTrap FF column chromatography [Maeda 2010]
Names used in Aspergillus oryzae: FOD [Maeda 2010]; formate oxidase [Maeda 2010]

Protein in Megalodesulfovibrio gigas: lacks FAD [Turner 1987]
Substrates and products in Megalodesulfovibrio gigas: acetaldehyde + H2O + O2 -> acetic acid + H2O2 (2,6-dichlorophenol-indophenol as electron acceptor) [Turner 1987]; propionaldehyde + H2O + O2 -> propionic acid + H2O2 (2,6-dichlorophenol-indophenol as electron acceptor) [Turner 1987]; salicylaldehyde + H2O + O2 -> salicylic acid + H2O2 (2,6-dichlorophenol-indophenol as electron acceptor) [Turner 1987]
Metals and ions in Megalodesulfovibrio gigas: Fe2+ [Turner 1987]; Mo5+ [Turner 1987]
pH optimum in Megalodesulfovibrio gigas: 8.2 [Turner 1987]
Temperature optimum in Megalodesulfovibrio gigas: 25 °C [Turner 1987]

Protein in Mus musculus CD-1: CD-1 mouse [Vila 2004]; studied in [Klecker 2006]
Substrates and products in Mus musculus CD-1: 2-hydroxypyrimidine + ferricyanide -> ? [Vila 2004]; acetaldehyde + 2 ferricyanide + H2O -> acetate + 2 ferrocyanide + 2 H+ [Vila 2004]; benzaldehyde + 2 ferricyanide + H2O -> benzoate + 2 ferrocyanide + 2 H+ [Vila 2004]; benzaldehyde + O2 + H2O -> benzoate + H2O2 [Vila 2004]; butanal + 2 ferricyanide + H2O -> butanoate + 2 ferrocyanide + 2 H+ [Vila 2004]; zebularine + H2O + O2 -> uridine + H2O2 (product: major catabolic route for oral antitumor agent zebularine) [Klecker 2006]

Protein in synthetic construct: studied in [Torres 2007, Alfaro 2008]
Reaction and mechanism in synthetic construct: an aldehyde + H2O + O2 = a carboxylate + H2O2 (concerted mechanism) [Alfaro 2008]
Substrates and products in synthetic construct: benzaldehyde + H2O + O2 -> benzoic acid + H2O2 [Torres 2007]; oxidation of substrates by aldehyde oxidase appears to be due primarily to the electronic effects of the substituents [Torres 2007]; phthalazine + H2O + O2 -> 1-phthalazinone + H2O2 [Torres 2007]
Metals and ions in synthetic construct: Molybdenum (determination of the transition state energy and geometry for the reaction between Mo-ditholene and formamide gives an activation enthalpy of 31.69 kcal/mol and bond lengths for C-O and S-H of 1.64 and 1.55 A, respectively. Enzyme oxidizes substituted quinazolinone substrates via a concerted mechanism) [Alfaro 2008]
Application in synthetic construct: degradation (the enzyme plays a dual role in the metabolism of physiologically important endogenous compounds and the biotransformation of xenobiotics. Simple qualitative method using density functional theory to predict the product of aldehyde oxidase metabolism by examining the energetics of likely tetrahedral intermediates resulting from nucleophilic attack on carbon) [Torres 2007]

Protein in Helicoverpa armigera: studied in [Xu 2017b]
Function in Helicoverpa armigera: physiological function (identification of six putative AOX genes from cotton bollworm, Helicoverpa armigera) [Xu 2017b]
Source tissue in Helicoverpa armigera: antenna (isoforms AOX1 and AOX2 are highly expressed in adult antennae) [Xu 2017b]; isoforms AOX3 and 4 are detected broadly in all tested tissues [Xu 2017b]; mouth (AOX1 is highly expressed in larval mouthparts) [Xu 2017b]; tarsal bone (high expression level of isoform AOX1) [Xu 2017b]
Names used in Helicoverpa armigera: AOX [Xu 2017b]

Protein in Pseudomonas sp. KY 4690: KY 4690 [Uchida 2003]
Substrates and products in Pseudomonas sp. KY 4690: acetaldehyde + O2 + H2O -> acetate + H2O2 [Uchida 2003]; benzaldehyde + O2 + H2O -> benzoate + H2O2 [Uchida 2003]; DL-glyceraldehyde + O2 + H2O -> glycerate + H2O2 [Uchida 2003]; formaldehyde + O2 + H2O -> formate + H2O2 [Uchida 2003]; vanillin + O2 + H2O -> vanillic acid + H2O2 [Uchida 2003]

Protein in Pseudomonas stutzeri 12695: 12695 [Uchida 2005]
Substrates and products in Pseudomonas stutzeri 12695: 2-methylbenzaldehyde + H2O + O2 -> 2-methylbenzoate + H2O2 (7% of activity with n-hexylaldehyde) [Uchida 2005]; 3-methylbenzaldehyde + H2O + O2 -> 3-methylbenzoate + H2O2 (42% of activity with n-hexylaldehyde) [Uchida 2005]; 4-methylbenzaldehyde + H2O + O2 -> 4-methylbenzoate + H2O2 (40% of activity with n-hexylaldehyde) [Uchida 2005]; acetaldehyde + H2O + O2 -> acetate + H2O2 (51% of activity with n-hexylaldehyde) [Uchida 2005]; salicylaldehyde + H2O + O2 -> salicylic acid + H2O2 (8% of activity with n-hexylaldehyde) [Uchida 2005]

Protein in Mus musculus DBA/2: DBA/2 mouse [Vila 2004]
Substrates and products in Mus musculus DBA/2: 2-hydroxypyrimidine + ferricyanide -> ? [Vila 2004]; acetaldehyde + 2 ferricyanide + H2O -> acetate + 2 ferrocyanide + 2 H+ [Vila 2004]; benzaldehyde + 2 ferricyanide + H2O -> benzoate + 2 ferrocyanide + 2 H+ [Vila 2004]; benzaldehyde + O2 + H2O -> benzoate + H2O2 [Vila 2004]; butanal + 2 ferricyanide + H2O -> butanoate + 2 ferrocyanide + 2 H+ [Vila 2004]

Protein in Streptomyces rimosus ATCC 10970: strain ATCC10970, enzyme belongs to xanthine oxidase family [Uchida 2006]
Substrates and products in Streptomyces rimosus ATCC 10970: acetaldehyde + H2O + O2 -> acetic acid + H2O2 [Uchida 2006]; benzaldehyde + H2O + O2 -> benzoic acid + H2O2 [Uchida 2006]; formaldehyde + H2O + O2 -> formic acid + H2O2 [Uchida 2006]; no activities toward N1-methylnicotinamide, quinoline, xanthine, methanol, and ethanol [Uchida 2006]; salicylaldehyde + H2O + O2 -> salicylic acid + H2O2 [Uchida 2006]

Protein in Penaeus japonicus: A0A336UZ51 [Okamura 2018]
Function in Penaeus japonicus: physiological function (AOX is up-regulated in the lymphoid organ in response to Vibrio penaeicida at 48 and 72 h after injection) [Okamura 2018]
Expression in Penaeus japonicus: up-regulated (AOX is up-regulated in the lymphoid organ in response to Vibrio penaeicida at 48 and 72 h after injection) [Okamura 2018]
Source tissue in Penaeus japonicus: intestine (mRNA is highly expressed in the lymphoid organ and intestinal tissues) [Okamura 2018]; lymphoid tissue (mRNA is highly expressed in the lymphoid organ and intestinal tissues) [Okamura 2018]
Subunits in Penaeus japonicus: x * 146000, calcualetd from sequence [Okamura 2018]

Substrates and products in Pseudomonas sp. KY 469: acetaldehyde + O2 + H2O -> acetate + H2O2 [Uchida 2003]; benzaldehyde + O2 + H2O -> benzoate + H2O2 [Uchida 2003]; DL-glyceraldehyde + O2 + H2O -> glycerate + H2O2 [Uchida 2003]; formaldehyde + O2 + H2O -> formate + H2O2 [Uchida 2003]; vanillin + O2 + H2O -> vanillic acid + H2O2 [Uchida 2003]

Protein in Oryza sativa Japonica Group: Os10g0138100 (Q7XH05) (isoform AO1) [Abu-Zaitoon 2019]
Substrates and products in Oryza sativa Japonica Group: indole 3-acetaldehyde + H2O + O2 -> indole 3-acetic acid + H2O2 [Abu-Zaitoon 2019]
Function in Oryza sativa Japonica Group: physiological function (change in the expression of isoform AO1 is parallel to the abrupt change in indole 3-acetic acid level between 4-7 days after flowering. AO1 is coexpressed with flavin monooxygenases YUCCA9 and YUCCA11) [Abu-Zaitoon 2019]
Source tissue in Oryza sativa Japonica Group: caryopsis (isoform AO1 is expressed in the developing rice grains at 1, 7, and 21 days after flowering) [Abu-Zaitoon 2019]
Names used in Oryza sativa Japonica Group: AO1 [Abu-Zaitoon 2019]

Protein in Persea americana: Hass avocado [Taylor 2004]
Substrates and products in Persea americana: indole-3-aldehyde + O2 + H2O -> indole-3-carboxylate + H2O2 [Taylor 2004]
Source tissue in Persea americana: fruit [Taylor 2004]
Names used in Persea americana: AO [Taylor 2004]

Substrates and products in Desulfovibrio aminophilus DSM 12254: acetaldehyde + H2O + O2 -> acetic acid + H2O2 [Thapper 2006]; benzaldehyde + H2O + O2 -> benzoic acid + H2O2 [Thapper 2006]; no substrate: xanthine, allopurinol, isoquinoline [Thapper 2006]; propionaldehyde + H2O + O2 -> propionic acid + H2O2 [Thapper 2006]

Protein in Equus caballus: studied in [Garattini 2008]
Source tissue in Equus caballus: liver [Garattini 2008]
Names used in Equus caballus: aldehyde oxidase 3 [Garattini 2008]; AOH3 [Garattini 2008]

Protein in Macaca mulatta: studied in [Garattini 2008]
Names used in Macaca mulatta: AOH2 [Garattini 2008]; AOH3 [Garattini 2008]; AOX1 [Garattini 2008]

Protein in Caenorhabditis elegans: CELE_F15E6.6;F15E6.6 (O61198), gad-3 (Q960A1) [Garattini 2008]
Names used in Caenorhabditis elegans: AOX1 [Garattini 2008]; AOX2 [Garattini 2008]

Protein in Danio rerio / Monodelphis domestica: studied in [Garattini 2008]
Names used in Danio rerio / Monodelphis domestica: aldehyde oxidase 1 [Garattini 2008]; AOX1 [Garattini 2008]

Protein in Pan troglodytes / Pongo pygmaeus / Takifugu rubripes / Tetraodon nigroviridis: studied in [Garattini 2008]
Names used in Pan troglodytes / Pongo pygmaeus / Takifugu rubripes / Tetraodon nigroviridis: AOX1 [Garattini 2008]

Protein in Xenopus laevis: aox3.S (Q6GMC5) [Garattini 2008]
Names used in Xenopus laevis: AOX1 [Garattini 2008]

Protein in Bombyx mori Nistari: AOX1 (A8TUB4), AOX2 (A8TUC0) (AOX1 (A8TUB4): Nistari strain; AOX2 (A8TUC0): Nistari strain) [Pelletier 2007]
Substrates and products in Bombyx mori Nistari: bombykal + H2O + O2 -> ? [Pelletier 2007]

Protein in Aspergillus oryzae RIB 40: studied in [Maeda 2010]
Substrates and products in Aspergillus oryzae RIB 40: formate + O2 -> CO2 + H2O2 [Maeda 2010]

Protein in Rattus norvegicus SpragueDawley: studied in [Hamzeh-Mivehroud 2013]
Substrates and products in Rattus norvegicus SpragueDawley: phenanthridine + H2O + O2 -> ? (inhibitory effects of 15 flavonoids on the activity of rat liver aldehyde oxidase assessed, glycosylated flavonoids show relatively weaker inhibition, quantitative structureactivity relationship studies performed to elucidate the important structural properties responsible for the observed inhibitory effects) [Hamzeh-Mivehroud 2013]

Protein in no activity in Aspergillus nidulans: studied in [Garattini 2008]

References:
[Coleman 2002] Coleman, M.; Vontas, J.G.; Hemingway, J. Molecular characterization of the amplified aldehyde oxidase from insecticide resistant Culex quinquefasciatus (2002), Eur. J. Biochem., 269, 768-779.
[Turner 1987] Turner, N.; Barata, B.; Bray, R.C.; Deistung, J.; Le Gall, J.; Moura, J.J.G. The molybdenum iron-sulphur protein from Desulfovibrio gigas as a form of aldehyde oxidase (1987), Biochem. J., 243, 755-761.
[Uchida 2003] Uchida, H.; Kondo, D.; Yamashita, A.; Nagaosa, Y.; Sakurai, T.; Fujii, Y.; Fujishiro, K.; Aisaka, K.; Uwajima, T. Purification and characterization of an aldehyde oxidase from Pseudomonas sp. KY 4690 (2003), FEMS Microbiol. Lett., 229, 31-36.
[Uchida 2005] Uchida, H.; Fukuda, T.; Satoh, Y.; Okamura, Y.; Toriyama, A.; Yamashita, A.; Aisaka, K.; Sakurai, T.; Nagaosa, Y.; Uwajima, T. Characterization and potential application of purified aldehyde oxidase from Pseudomonas stutzeri IFO12695 (2005), Appl. Microbiol. Biotechnol., 68, 53-56.
[Vila 2004] Vila, R.; Kurosaki, M.; Barzago, M.M.; Kolek, M.; Bastone, A.; Colombo, L.; Salmona, M.; Terao, M.; Garattini, E. Regulation and biochemistry of mouse molybdo-flavoenzymes. The DBA/2 mouse is selectively deficient in the expression of aldehyde oxidase homologues 1 and 2 and represents a unique source for the purification and characterization of aldehyde oxidase (2004), J. Biol. Chem., 279, 8668-8683.
[Taylor 2004] Taylor, N.J.; Cowan, A.K. Xanthine dehydrogenase and aldehyde oxidase impact plant hormone homeostasis and affect fruit size in 'Hass' avocado (2004), J. Plant Res., 117, 121-130.
[Merlin 2005] Merlin, C.; Francois, M.C.; Bozzolan, F.; Pelletier, J.; Jacquin-Joly, E.; Maibeche-Coisne, M. A new aldehyde oxidase selectively expressed in chemosensory organs of insects (2005), Biochem. Biophys. Res. Commun., 332, 4-10.
[Klecker 2006] Klecker, R.W.; Cysyk, R.L.; Collins, J.M. Zebularine metabolism by aldehyde oxidase in hepatic cytosol from humans, monkeys, dogs, rats, and mice: influence of sex and inhibitors (2006), Bioorg. Med. Chem., 14, 62-66.
[Thapper 2006] Thapper, A.; Rivas, M.G.; Brondino, C.D.; Ollivier, B.; Fauque, G.; Moura, I.; Moura, J.J. Biochemical and spectroscopic characterization of an aldehyde oxidoreductase isolated from Desulfovibrio aminophilus (2006), J. Inorg. Biochem., 100, 44-50.
[Fedorova 2005] Fedorova, E.; Redondo, F.J.; Koshiba, T.; Pueyo, J.J.; de Felipe, M.R.; Lucas, M.M. Aldehyde oxidase (AO) in the root nodules of Lupinus albus and Medicago truncatula: identification of AO in meristematic and infection zones (2005), Mol. Plant Microbe Interact., 18, 405-413.
[Uchida 2006] Uchida, H.; Okamura, Y.; Yamanaka, H.; Fukuda, T.; Haneda, S.; Aisaka, K.; Fujii, Y. Purification and some properties of an aldehyde oxidase from Streptomyces rimosus ATCC10970 (2006), World J. Microbiol. Biotechnol., 22, 469-474.
[Garattini 2008] Garattini, E.; Fratelli, M.; Terao, M. Mammalian aldehyde oxidases: genetics, evolution and biochemistry (2008), Cell. Mol. Life Sci., 65, 1019-1048.
[Pelletier 2007] Pelletier, J.; Bozzolan, F.; Solvar, M.; Francois, M.C.; Jacquin-Joly, E.; Maibeche-Coisne, M. Identification of candidate aldehyde oxidases from the silkworm Bombyx mori potentially involved in antennal pheromone degradation (2007), Gene, 404, 31-40.
[Torres 2007] Torres, R.A.; Korzekwa, K.R.; McMasters, D.R.; Fandozzi, C.M.; Jones, J.P. Use of density functional calculations to predict the regioselectivity of drugs and molecules metabolized by aldehyde oxidase (2007), J. Med. Chem., 50, 4642-4647.
[Sasaki 2008] Sasaki, Y.; Isobe, K.; Kataoka, M.; Ogawa, J.; Iwasaki, A.; Hasegawa, J.; Shimizu, S. Purification and characterization of a new aldehyde oxidase from Pseudomonas sp. AIU 362 (2008), J. Biosci. Bioeng., 106, 297-302.
[Alfaro 2008] Alfaro, J.; Jones, J. Studies on the mechanism of aldehyde oxidase and xanthine oxidase (2008), J. Org. Chem., 73, 9469-9472.
[Maeda 2010] Maeda, Y.; Doubayashi, D.; Ootake, T.; Oki, M.; Mikami, B.; Uchida, H. Crystallization and preliminary X-ray analysis of formate oxidase, an enzyme of the glucose-methanol-choline oxidoreductase family (2010), Acta Crystallogr. Sect. F, 66, 1064-1066.
[Hamzeh-Mivehroud 2013] Hamzeh-Mivehroud, M.; Rahmani, S.; Rashidi, M.R.; Hosseinpour Feizi, M.A.; Dastmalchi, S. Structure-based investigation of rat aldehyde oxidase inhibition by flavonoids (2013), Xenobiotica, 43, 661-670.
[Li 2014] Li, Y.; Liu, L.; Tian, P. NAD(+)-independent aldehyde oxidase catalyzes cofactor balanced 3-hydroxypropionic acid production in Klebsiella pneumoniae (2014), Biotechnol. Lett., 36, 2215-2221.
[Okamura 2018] Okamura, Y.; Inada, M.; Elshopakey, G.E.; Itami, T. Characterization of xanthine dehydrogenase and aldehyde oxidase of Marsupenaeus japonicus and their response to microbial pathogen (2018), Mol. Biol. Rep., 45, 419-432 .
[Xu 2017b] Xu, W.; Liao, Y. Identification and characterization of aldehyde oxidases (AOXs) in the cotton bollworm (2017), Naturwissenschaften, 104, 94 .
[Abu-Zaitoon 2019] Abu-Zaitoon, Y.; Al Tawaha, A.; Alnaimat, S.; Al-Rawashdeh, I.; Abu-Zaiton, A.; Khalifat, A. Investigation of the potential role of aldehyde oxidase in indole-3-acetic acid synthesis of developing rice grains (2019), Plant Cell Biotechnol. Mol. Biol., 20, 6-13 .